Pathway: lipoprotein biosynthesis (diacylglyceryl transfer)
Organism: Acinetobacter baumannii (strain SDF)

Class: Protein modification

Member: Phosphatidylglycerol--prolipoprotein diacylglyceryl transferase, gene lgt (ABSDF3048), UniProt B0VL66, EC 2.5.1.145
  L-cysteinyl-[prolipoprotein] + a 1,2-diacyl-sn-glycero-3-phospho-(1'-sn-glycerol) = an S-1,2-diacyl-sn-glyceryl-L-cysteinyl-[prolipoprotein] + sn-glycerol 1-phosphate + H(+) [RHEA:56712]
  Location: Cell inner membrane; Multi-pass membrane protein
  Function: Catalyzes the transfer of the diacylglyceryl group from phosphatidylglycerol to the sulfhydryl group of the N-terminal cysteine of a prolipoprotein, the first step in the formation of mature lipoproteins.
  Evidence for the pathway: by sequence model
